Text mining of the figure suggests these Homo sapiens genes: PIK3R5, MAPK3, AKT1, MAPK8, MAPK12, MAPK13, PIK3R6, VEGFD, MAPK11, VEGFA, MAPK14, MAPK9, MAPK10, PIK3CD, SART3, PGF, PIK3CB, VEGFB, PIK3R4, PIK3CA, PIK3R3, VEGFC, PIK3CG, MAPK1

Caption: A schematic representation of the proposed mechanism by which high glucose, via its effect on peroxynitrite, inactivates the VEGF/PI3K/Akt-1 pro-survival pathway and stimulates cell death via activation of p38 MAP kinase pathway. Nitration of PI3K is proposed as a mechanism by which high glucose switches off the VEGF pro-survival pathway and triggers the pro-apoptotic pathway.
Paper: Vascular Endothelial Growth Factor in Eye Disease. J.S. Penn, et al. Prog Retin Eye Res. ;27(4):331-371. PMC3682685, Figure 17
Pathway figure: P38 MAP kinase pathway
